# 3-phosphoshikimate 1-carboxyvinyltransferase (gene AROA, UniProt C0MA42, HMDBP12853); also called 5-enolpyruvylshikimate-3-phosphate synthase, EPSP synthase, EPSPS

Organism: Streptococcus equi subsp. equi 4047
EC: 2.5.1.19
Specific function: Catalyzes the transfer of the enolpyruvyl moiety of phosphoenolpyruvate (PEP) to the 5-hydroxyl of shikimate-3-phosphate (S3P) to produce enolpyruvyl shikimate-3-phosphate and inorganic phosphate.
Domains: EPSP_synthase (PF00275)

## Associated metabolites
D-Erythrose; Shikimate-3-phosphate

## Pathways
Biosynthesis of amino acids (map01230); Biosynthesis of secondary metabolites (map01110); chorismate biosynthesis; Phenylalanine, tyrosine and tryptophan biosynthesis (map00400)

## Gene Ontology
Biological process: cellular amino acid biosynthetic process; aromatic amino acid family biosynthetic process; chorismate biosynthetic process
Cellular component: cytoplasm
Molecular function: 3-phosphoshikimate 1-carboxyvinyltransferase activity

## References
PMID 19325880